Caption: iASPP is a paradoxical suppressor of tumour initiation in PDAC: although iASPP binds to and inhibits previously-identified tumour suppressive p53 and NF-κB/p65 pathways, iASPP additionally binds to JunD/AP1 and inhibits this inflammatory, oncogenic axis. Whilst the NF-κB/p65 pathway has been shown to be tumour suppressive, it is possible that its upregulation of the inflammatory response confers a dual and conflicting role in contributing to tumour initiation. Mutation of p53 (p53R172H) or deletion of iASPP (iASPPΔ8/Δ8) on a KRASG12D background leads to cancer initiation and likely does so through a similar pathway, as evidenced by the altered expression of an extensively overlapping gene set, comprised primarily of NF-κB and AP1-regulated inflammatory genes. The absence of iASPP in addition to p53 mutation leads to an acceleration of KRASG12D-driven PDAC onset.
Paper: p53 inhibitor iASPP is an unexpected suppressor of KRAS and inflammation-driven pancreatic cancer. Paul Miller, et al. Cell Death Differ. 2023 Jul;30(7):1619-1635. PMC10307949, F8
Pathway figure: Tumour suppressive role of iASPP in PC
